Neocarzinostatin biosynthetic gene cluster (DoBISCUIT) (part 3 of 3)

Organism: Streptomyces carzinostaticus; strain ATCC 15944

- Ncarz_00460 (AY117439 72712-71738, -): hypothetical protein. 5.4 hypothetical protein
  PMID 15797213: The neocarzinostatin biosynthetic gene cluster from Streptomyces carzinostaticus ATCC 15944 involving two iterative type I polyketide synthases. (Chem Biol. , 2005) Curator's comment: Neocarzinostatin生合成遺伝子クラスターの報告。 orf5: Unknown protein このORFについて機能解析されていない。
- Ncarz_00470 (AY117439 74485-74985, +): hypothetical protein. 5.4 hypothetical protein

PKS Type: A: TypeI iterative, B: TypeI iterative
Starter Unit: A: acetyl-CoA, B: acetyl-CoA
Chain Length: A: 8, B: 6
Sugar Unit: N-methyl-D-fucosamine
Classification: Enediyne
Activity: Antibiotic, Antitumor
Composition: C35H33NO12, Neocarzinostatin

References
A genomics-guided approach for discovering and expressing cryptic metabolic pathways. Zazopoulos E, Huang K, Staffa A, Liu W, Bachmann BO, Nonaka K, Ahlert J, Thorson JS, Shen B, Farnet CM. Nat Biotechnol. 21 (2003) 187-90, PMID 12536216
Neocarzinostatin naphthoate synthase: an unique iterative type I PKS from neocarzinostatin producer Streptomyces carzinostaticus. Sthapit B, Oh TJ, Lamichhane R, Liou K, Lee HC, Kim CG, Sohng JK. FEBS Lett. 566 (2004) 201-6, PMID 15147895
The neocarzinostatin biosynthetic gene cluster from Streptomyces carzinostaticus ATCC 15944 involving two iterative type I polyketide synthases. Liu W, Nonaka K, Nie L, Zhang J, Christenson SD, Bae J, Van Lanen SG, Zazopoulos E, Farnet CM, Yang CF, Shen B. Chem Biol. 12 (2005) 293-302, PMID 15797213
Characterization of NcsB2 as a promiscuous naphthoic acid/coenzyme A ligase integral to the biosynthesis of the enediyne antitumor antibiotic neocarzinostatin. Cooke HA, Zhang J, Griffin MA, Nonaka K, Van Lanen SG, Shen B, Bruner SD. J Am Chem Soc. 129 (2007) 7728-9, PMID 17539640
A phosphopantetheinylating polyketide synthase producing a linear polyene to initiate enediyne antitumor antibiotic biosynthesis. Zhang J, Van Lanen SG, Ju J, Liu W, Dorrestein PC, Li W, Kelleher NL, Shen B. Proc Natl Acad Sci U S A. 105 (2008) 1460-5, PMID 18223152
Regiospecific O-methylation of naphthoic acids catalyzed by NcsB1, an O-methyltransferase involved in the biosynthesis of the enediyne antitumor antibiotic neocarzinostatin. Luo Y, Lin S, Zhang J, Cooke HA, Bruner SD, Shen B. J Biol Chem. 283 (2008) 14694-702, PMID 18387946
Molecular basis of substrate promiscuity for the SAM-dependent O-methyltransferase NcsB1, involved in the biosynthesis of the enediyne antitumor antibiotic neocarzinostatin. Cooke HA, Guenther EL, Luo Y, Shen B, Bruner SD. Biochemistry. 48 (2009) 9590-8, PMID 19702337
Characterization of the epoxide hydrolase NcsF2 from the neocarzinostatin biosynthetic gene cluster. Lin S, Horsman GP, Shen B. Org Lett. 12 (2010) 3816-9, PMID 20704329
In vivo characterization of NcsB3 to establish the complete biosynthesis of the naphthoic acid moiety of the neocarzinostatin chromophore. Hang VT, Oh TJ, Yamaguchi T, Sohng JK. FEMS Microbiol Lett. 311 (2010) 119-25, PMID 20735485
Predictive model for epoxide hydrolase-generated stereochemistry in the biosynthesis of nine-membered enediyne antitumor antibiotics. Horsman GP, Lechner A, Ohnishi Y, Moore BS, Shen B. Biochemistry. 52 (2013) 5217-24, PMID 23844627
Enediyne polyketide synthases stereoselectively reduce the beta-ketoacyl intermediates to beta-D-hydroxyacyl intermediates in enediyne core biosynthesis. Ge HM, Huang T, Rudolf JD, Lohman JR, Huang SX, Guo X, Shen B. Org Lett. 16 (2014) 3958-61, PMID 25019332
Insights into the programmed ketoreduction of partially reducing polyketide synthases: stereo- and substrate-specificity of the ketoreductase domain. Soehano I, Yang L, Ding F, Sun H, Low ZJ, Liu X, Liang ZX. Org Biomol Chem. 12 (2014) 8542-9, PMID 25238086